# Respirasome assembly

Organism: Homo sapiens
Source: MitoCarta3.0 (Rath et al. 2021, PMID:33174596)

Members (4):
- HIGD2A (HIG1 hypoxia inducible domain family member 2A): (inner membrane)
- COX7A2L (cytochrome c oxidase subunit 7A2 like): (inner membrane)
- HIGD1A (HIG1 hypoxia inducible domain family member 1A): (inner membrane)
- RAB5IF (RAB5 interacting factor): (inner membrane)

Parent terms: is a OXPHOS
